DNA repair in cancer
Organism: Homo sapiens
SIGNOR pathway: SIGNOR-DD

Causal relations, from stimulus to outcome:
1. MRE11 (Double-strand break repair protein MRE11) is a component of MRE11/RAD50/NBS1 (complex).
  Evidence (PMID 17713585): The mre11_rad50_nbs1 (mrn) complex is among the earliest respondents to dna double-strand breaks (dsbs). To organize the mrn complex, the mre11 exonuclease directly binds nbs1, dna, and rad50.
2. DNA_damage (stimulus) [extracellular] up-regulates MLH1/PMS2 (complex) (indirect).
  Evidence (PMID 10542278; in vitro): HMLH1 and hPMS2 function in postreplicative mismatch repair in the form of a heterodimer referred to as hMutLα. Tumors or cell lines lacking this factor display mutator phenotypes and microsatellite instability, and mutations in the hMLH1 andhPMS2 genes predispose to hereditary non-polyposis colon cancer. Recombinant hMutLα and hMutLβ, expressed in the baculovirus system, were tested for their activity in an in vitro mismatch repair assay.
3. DNA_damage (stimulus) [extracellular] up-regulates SLX4 (indirect).
  Evidence (PMID 10542278; in vitro): HMLH1 and hPMS2 function in postreplicative mismatch repair in the form of a heterodimer referred to as hMutLα. Tumors or cell lines lacking this factor display mutator phenotypes and microsatellite instability, and mutations in the hMLH1 andhPMS2 genes predispose to hereditary non-polyposis colon cancer. Recombinant hMutLα and hMutLβ, expressed in the baculovirus system, were tested for their activity in an in vitro mismatch repair assay.
4. DNA_damage (stimulus) [extracellular] up-regulates CHEK1 (indirect).
  Evidence (PMID 26527132; Homo sapiens): Checkpoint kinase 1 (CHK1) is a key component of the ATR-dependent DNA damage response pathway that protects cells from RS by preventing replication fork collapse and activating homologous DNA repair.
5. DNA_damage (stimulus) [extracellular] up-regulates the activity of PALB2 (indirect).
  Evidence (PMID 19369211; Homo sapiens, U2-OS cell): Consistent with the converging functions of the BRCA proteins in DNA repair, cells harboring mutations with abrogated BRCA1-PALB2 interaction resulted in defective homologous recombination (HR) repair. We propose that, via its direct interaction with PALB2, BRCA1 fine-tunes recombinational repair partly through its modulatory role in the PALB2-dependent loading of BRCA2-RAD51 repair machinery at DNA breaks. Our findings uncover PALB2 as the molecular adaptor between the BRCA proteins, and suggest that impaired HR repair is one of the fundamental causes for genomic instability and tumorigenesis observed in patients carrying BRCA1, BRCA2, or PALB2 mutations.
6. DNA_damage (stimulus) [extracellular] up-regulates the activity of CHEK2 (indirect).
  Evidence (PMID 19151762; Homo sapiens): Cell cycle progression is monitored constantly to ensure faithful passage of genetic codes and genome stability. We have demonstrated previously that, upon DNA damage, TTK/hMps1 activates the checkpoint kinase CHK2 by phosphorylating CHK2 at Thr68
7. DNA_damage (stimulus) [extracellular] up-regulates ATR (indirect).
  Evidence (PMID 21034966; Homo sapiens): the ATM-Chk2 and ATR-Chk1 pathways, which are activated by DNA double-strand breaks (DSBs) and single-stranded DNA respectively.
8. CHEK1 (Serine/threonine-protein kinase Chk1) up-regulates RAD51 by phosphorylation at Thr309 (LRKGRGEtRICKIYD).
  Evidence (PMID 15665856; Homo sapiens): We demonstrate that chk1 interacts with rad51, and that rad51 is phosphorylated on thr 309 in a chk1-dependent manner
9. CHEK2 (Serine/threonine-protein kinase Chk2) up-regulates BRCA1 by phosphorylation at Ser988 (PPLFPIKsFVKTKCK).
  Evidence (PMID 14701743; Homo sapiens, breast cancer cell): In this study, we tested the hypothesis that the brca1-mediated regulation of recombination requires the chk2- and atm-dependent phosphorylation sites.
10. ATR (Serine/threonine-protein kinase ATR) up-regulates the activity of BRCA1 by phosphorylation at Ser1143 (PMGSSHAsQVCSETP), Thr1394 (SQSDILTtQQRDTMQ), Ser1387 (EDCSGLSsQSDILTT), Ser1280 (QVILAKAsQEHHLSE), Ser1423 (AVLEQHGsQPSNSYP), Ser1457 (SEKAVLTsQKSSEYP).
  Evidence (PMID 11114888; Homo sapiens, HEK-293T cell): Of the four potential phosphoacceptor sites in the BRCA1 (1005–1313) fragment (Ser 1143, Ser 1239, Ser 1280, Ser 1298), Ala substitutions at two sites, Ser 1143 and Ser 1280, reduced the in vitro phosphorylation of GST–BRCA1 (1005–1313) by ATR, whereas substitution of Ser 1239 or Ser 1298 with Ala had little or no effect (Fig. 2C; data not shown). A Ser 1143/Ser 1280 double mutant was a poor substrate for ATR, suggesting that these are the two major in vitro phosphorylation sites on this BRCA1 fragment.   Together, these results demonstrate that ATR and BRCA1 are components of the same genotoxic stress-responsive pathway, and that ATR directly phosphorylates BRCA1 in response to damaged DNA or stalled DNA replication.
  Evidence (PMID 11114888; Homo sapiens, HEK-293T cell): Although no single mutation eliminated the GST–BRCA1 (1314–1863) electrophoretic mobility shift, a quadruple mutant (GST–BRCA14A) containing Ala substitutions at Ser 1387, Thr 1394, Ser 1423, and Ser 1457 showed no alteration in electrophoretic mobility after phosphorylation by ATR-containing immune complexes (Fig.2D). The total incorporation of 32Pi into the GST–BRCA14Asubstrate was reduced by 70% relative to that obtained with wild-type GST–BRCA1 (1314–1863), suggesting that these four residues account for most, but not all of the phosphorylation sites in this fragment.   Together, these results demonstrate that ATR and BRCA1 are components of the same genotoxic stress-responsive pathway, and that ATR directly phosphorylates BRCA1 in response to damaged DNA or stalled DNA replication.
  Evidence (PMID 11278964; Homo sapiens, lymphoblastoid cell line): Brca1 is phosphorylated at ser-1423 and ser-1524 after ir and uv;however, ser-1387 is specifically phosphorylated after ir, and ser-1457 is predominantly phosphorylated after uv.atr controls brca1 phosphorylation in vivo. Taken together, our results support a model in which atm and atr act in parallel but somewhat overlapping pathways of dna damage signaling but respond primarily to different types of dna lesion.
11. ATR up-regulates POLH by phosphorylation at Ser601 (EMDLAHNsQSMHASS).
  Evidence (PMID 21242293; Homo sapiens): Atr-mediated phosphorylation of dna polymerase _ is needed for efficient recovery from uv damage. We show that, after uv irradiation, pol_ becomes phosphorylated at ser601 by the ataxia-telangiectasia mutated and rad3-related (atr) kinase. Atr-dependent phosphorylation of pol_ is necessary to restore normal survival and postreplication repair
12. ATR up-regulates BRCA1 by phosphorylation.
  Evidence (PMID 23422745; Homo sapiens): The phosphorylation of atr and atm substrates, chk1, chk2, h2ax, and brca1 was significantly reduced or abrogated in mutant cells.
13. ATR up-regulates the activity of ATM by phosphorylation at Ser1981 (SLAFEEGsQSTTISS).
  Evidence (PMID 17124492; Homo sapiens): Atr-dependent phosphorylation and activation of atm in response to uv treatment or replication fork stalling. Here, we show that atm phosphorylation at ser1981, a characterised autophosphorylation site, is atr-dependent and atm-independent following replication fork stalling or uv treatment
14. PALB2 (Partner and localizer of BRCA2) up-regulates the activity of BRCA1 by binding.
  Evidence (PMID 19369211; Homo sapiens, U2-OS cell): The BRCA1-PALB2 interaction is required for homologous recombination repair.Here, we report that PALB2, the partner and localizer of BRCA2, binds directly to BRCA1, and serves as the molecular scaffold in the formation of the BRCA1-PALB2-BRCA2 complex.
15. PALB2 up-regulates RAD51 by binding.
  Evidence (PMID 19423707; Homo sapiens): We propose that both palb2 chromatin association and its oligomerization serve to secure the brca2 x rad51 repair machinery at the sites of dna damage.
16. PALB2 up-regulates BRCA2 by binding.
  Evidence (PMID 16793542; Homo sapiens, breast cancer cell): Palb2 colocalizes with brca2 in nuclear foci, promotes its localization and stability in key nuclear structures (e.g., chromatin and nuclear matrix), and enables its recombinational repair and checkpoint functions.
17. PALB2 up-regulates POLH by binding.
  Evidence (PMID 24485656; Homo sapiens): Palb2 and brca2 interact with pol_ and are required to sustain the recruitment of pol_ at blocked replication forks. Palb2 and brca2 stimulate pol_-dependent dna synthesis on d loop substrates
18. SLX4 (Structure-specific endonuclease subunit SLX4) up-regulates ERCC4/ERCC1 (complex) by binding.
  Evidence (PMID 24726326; Homo sapiens): Slx4 is a tumor suppressor that stimulates the activity of the nuclease xpf-ercc1 in dna crosslink repair.
19. MLH1/PMS2 (complex: MLH1, PMS2) up-regulates the activity of DNA_repair (phenotype) (indirect).
  Evidence (PMID 29175432; Mus musculus): MLH1 and PMS2 proteins form the MutLα heterodimer, which plays a major role in DNA mismatch repair (MMR) in humans
20. BRCA1 (Breast cancer type 1 susceptibility protein) increases the expression of ATM by transcriptional regulation (indirect).
  Evidence (PMID 22832221; Homo sapiens, prostate gland cancer cell): Brca1/e2f1/ctipbinding to atm promoter activates atm transcription.
21. BRCA1 up-regulates DNA_repair (phenotype) (indirect).
  Evidence (PMID 15549093): The BRCA1 protein also contributes to cell-cycle arrest and DNA repair by homologous recombination
22. BRCA2 (Breast cancer type 2 susceptibility protein) up-regulates POLH by binding.
  Evidence (PMID 24485656; Homo sapiens): Palb2 and brca2 interact with pol_ and are required to sustain the recruitment of pol_ at blocked replication forks. Palb2 and brca2 stimulate pol_-dependent dna synthesis on d loop substrates
23. RAD51 (DNA repair protein RAD51 homolog 1) up-regulates DNA_repair (phenotype) (indirect).
  Evidence (PMID 27660832): Rad51 is a key component of homologous recombination (HR) to repair DNA double-strand breaks and it forms Rad51 recombinase filaments of broken single-stranded DNA to promote HR. In addition to its role in DNA repair and cell cycle progression, Rad51 contributes to the reprogramming process during the generation of induced pluripotent stem cells
24. ATM (Serine-protein kinase ATM) up-regulates the activity of CHEK2 by phosphorylation at Thr26 (SQPHGSVtQSQGSSS), Ser28 (PHGSVTQsQGSSSQS), Ser50 (TSTMPNSsQSSHSSS), Thr68 (SSLETVStQELYSIP), Ser19 (SHGSSACsQPHGSVT), Ser35 (SQGSSSQsQGISSSS), Ser33 (TQSQGSSsQSQGISS).
  Evidence (PMID 12024051; Homo sapiens, HEK-293 cell): We show here that autophosphorylation of chk2 produced in a cell-free system requires trans phosphorylation by a wortmannin-sensitive kinase, probably atm or atr
  Evidence (PMID 10973490; Homo sapiens, HEK-293 cell): Phosphorylation and activation of chk2 are ataxia telangiectasia-mutated (atm) dependent in response to irser28 was also found to be phosphorylated in an atm-dependent manner
  Evidence (PMID 10973490; Homo sapiens, HEK-293 cell): Phosphorylation and activation of chk2 are ataxia telangiectasia-mutated (atm) dependent in response to iratm- and rad3-related also phosphorylates thr68 in addition to thr26 and ser50, which are not phosphorylated to a significant extent by atm in vitro.
  Evidence (PMID 10973490; Homo sapiens, HEK-293 cell): Here we show that in vitro, atm phosphorylates the ser-gln/thr-gln (sq/tq) cluster domain (scd) on chk2, which contains seven sq/tq motifs, and thr68 is the major in vitro phosphorylation site by atm. Atm predominantly phosphorylates chk2 at thr68, promoting homodimerization and activation via intramolecular trans-autophosphorylation at thr383/387.
  Evidence (PMID 10973490; Homo sapiens, HEK-293 cell): Phosphorylation and activation of chk2 are ataxia telangiectasia-mutated (atm) dependent in response to ir
25. ATM up-regulates CHEK1 by phosphorylation at Ser317 (ENVKYSSsQPEPRTG), Ser345 (LVQGISFsQPTCPDH).
  Evidence (PMID 20068082; Homo sapiens): Atr (predominantly) or atm (to a lesser extent) phosphorylates chk1 at ser317/345, directly leading to activation.
26. ATM up-regulates BRCA1 by phosphorylation at Ser1524 (LQNRNYPsQEELIKV), Ser1497 (EPGVERSsPSKCPSL), Ser1542 (EEQQLEEsGPHDLTE), Ser1423 (AVLEQHGsQPSNSYP), Ser1466 (KSSEYPIsQNPEGLS), Ser1330 (QMRHQSEsQGVGLSD), Ser1387 (EDCSGLSsQSDILTT), Ser1457 (SEKAVLTsQKSSEYP).
  Evidence (PMID 10550055; Homo sapiens, breast cancer cell): The brca1 (breast cancer gene 1) tumor suppressor protein is phosphorylated in response to dna damage. phosphorylation of brca1 by the checkpoint kinase atm may be critical for proper responses to dna double-strand breaks. Phosphorylation of brca1 on ser1423 and ser1524 by atm
  Evidence (PMID 19683496; Homo sapiens, lung cancer cell): However, shrna-mediated depletion of cdk1 alone or small molecule cdk1 inhibition abrogated s phase cell-cycle arrest and the phosphorylation of a subset of atr/atm targets after dna damage. Loss of dna damage-induced checkpoint control was caused by a reduction in formation of brca1-containing foci. Mutation of brca1 at s1497 and s1189/s1191 resulted in loss of cdk1-mediated phosphorylation and also compromised formation of brca1-containing foci.
  Evidence (PMID 10550055; Homo sapiens, breast cancer cell): Phosphorylation of serine 1387 in brca1 is specifically required for the atm-mediated s-phase checkpoint after ionizing irradiation.We recently reported that brca1 function is required for appropriate cell cycle arrests after ionizing irradiation in both the s-phase and the g2 phase of the cell cycle. We also found that mutation of serine 1423 in brca1, a target of atm phosphorylation, abrogates the g2-m checkpoint but not the ionizing irradiation-induced s-phase checkpoint. Here we demonstrate that mutation of serine 1387 in brca1, another target of atm phosphorylation, conversely abrogates the radiation-induced s-phase arrest but does not affect the g2-m checkpoint.
  Evidence (PMID 10550055; Homo sapiens, breast cancer cell): The brca1 (breast cancer gene 1) tumor suppressor protein is phosphorylated in response to dna damage. phosphorylation of brca1 by the checkpoint kinase atm may be critical for proper responses to dna double-strand breaks
  Evidence (PMID 10550055; Homo sapiens, breast cancer cell): Results from this study indicate that the checkpoint protein kinase atm (mutated in ataxia telangiectasia) was required for phosphorylation of brca1 in response to ionizing radiation. Brca1 is phosphorylated at tyrosine residues in an atm-dependent, radiation-dependent manner.
  Evidence (PMID 12183412; Homo sapiens, breast cancer cell): Phosphorylation of serine 1387 in brca1 is specifically required for the atm-mediated s-phase checkpoint after ionizing irradiation.We recently reported that brca1 function is required for appropriate cell cycle arrests after ionizing irradiation in both the s-phase and the g2 phase of the cell cycle. We also found that mutation of serine 1423 in brca1, a target of atm phosphorylation, abrogates the g2-m checkpoint but not the ionizing irradiation-induced s-phase checkpoint. Here we demonstrate that mutation of serine 1387 in brca1, another target of atm phosphorylation, conversely abrogates the radiation-induced s-phase arrest but does not affect the g2-m checkpoint.
  Evidence (PMID 10550055; Homo sapiens, breast cancer cell): However, shrna-mediated depletion of cdk1 alone or small molecule cdk1 inhibition abrogated s phase cell-cycle arrest and the phosphorylation of a subset of atr/atm targets after dna damage. Loss of dna damage-induced checkpoint control was caused by a reduction in formation of brca1-containing foci. Mutation of brca1 at s1497 and s1189/s1191 resulted in loss of cdk1-mediated phosphorylation and also compromised formation of brca1-containing foci.
  Evidence (PMID 12024016; Homo sapiens): Results from this study indicate that the checkpoint protein kinase atm (mutated in ataxia telangiectasia) was required for phosphorylation of brca1 in response to ionizing radiation. Brca1 is phosphorylated at tyrosine residues in an atm-dependent, radiation-dependent manner.
27. ATM acts, with unknown effect, on BRCA1 by phosphorylation at Ser1524 (LQNRNYPsQEELIKV).
  Evidence (PMID 10550055; Homo sapiens, breast cancer cell): The brca1 (breast cancer gene 1) tumor suppressor protein is phosphorylated in response to dna damage. Results from this study indicate that the checkpoint protein kinase atm (mutated in ataxia telangiectasia) was required for phosphorylation of brca1 in response to ionizing radiation. Atm resides in a complex with brca1 and phosphorylated brca1 in vivo and in vitro in a region that contains clusters of serine-glutamine residues. Phosphorylation of this domain appears to be functionally important because a mutated brca1 protein lacking two phosphorylation sites failed to rescue the radiation hypersensitivity of a brca1-deficient cell line.Atm-dependent phosphorylation of ser1423 or ser1524 also occurred in vivo,
28. ATM acts, with unknown effect, on TP53BP1 by phosphorylation at Ser6 (sQLDSDFS), Ser29 (IEDSQPEsQVLEDDS), Ser784 (GVEKCSDsQSWEDIA), Ser25 (PCLIIEDsQPESQVL).
  Evidence (PMID 12697768; Homo sapiens): To examine whether the respective sq sites become phosphorylated in vivo, we raised polyclonal antibodies against phosphorylated ser-6 (anti-s6p), phosphorylated ser-25 and ser-29 (anti-s25p/29p), and phosphorylated ser-784 (anti-s784p). All affinity-purified antisera recognized 53bp1
29. ATM up-regulates the activity of RIF1 by binding.
  Evidence (PMID 15342490; Homo sapiens): Human Rif1, ortholog of a yeast telomeric protein, is regulated by ATM and 53BP1 and functions in the S-phase checkpoint. After induction of double-strand breaks (DSBs), Rif1 formed foci that colocalized with other DNA-damage-response factors. This response was strictly dependent on ATM (ataxia telangiectasia mutated) and 53BP1, but not affected by diminished function of ATR (ATM- and Rad3-related kinase), BRCA1, Chk2, Nbs1, and Mre11.
30. ATM acts, with unknown effect, on RAD50 by phosphorylation at Ser635 (KLFDVCGsQDFESDL).
  Evidence (PMID 17570479; Homo sapiens): The ms/ms fragmentation spectra (figure s7) confirmed the phosphorylation of rad50 at the predicted atm substrate site, s635, in agreement with published data
31. ATM up-regulates TP53BP1 by phosphorylation at Ser1219 (DDTESLHsQGEEEFD), Thr302 (PEPEVLStQEDLFDQ), Ser831 (EPVEQDSsQPSLPLV).
  Evidence (PMID 22621922; Homo sapiens): The kinase vrk1 is activated by dna double strand breaks induced by ionizing radiation (ir) and specifically phosphorylates 53bp1 in serum-starved cells.
  Evidence (PMID 22621922; Homo sapiens): Here we report phosphorylation of 53bp1 at several novel residues, using mass spectrometry and phospho-specific antibodies, and show that ionising radiation-stimulated phosphorylation of these residues requires atm.
32. ATM up-regulates MRE11 by phosphorylation at Ser264 (EQQLFYIsQPGSSVV).
  Evidence (PMID 10608806; Homo sapiens): In this report, we showed that atm phosphorylates a p95 peptide (ser-343) and a mre11 peptide (ser-264) in vitro, suggesting that atm may regulate the function of p95?Mre11? Rad50 repair complex in response to dna damage.
33. POLH (DNA polymerase eta) up-regulates DNA_repair (phenotype) (indirect).
  Evidence (PMID 21242293; Homo sapiens): In this study we show that, in human cells, polη becomes phosphorylated by ATR at Ser601 after UV irradiation. Phosphorylation requires physical interaction of polη with Rad18 but is independent of PCNA monoubiquitination. We show that UV-induced phosphorylation of polη is required for normal survival and postreplication repair and is involved in checkpoint control.
34. ERCC4/ERCC1 (complex: ERCC1, ERCC4) up-regulates DNA_repair (phenotype) (indirect).
  Evidence (PMID 10542278; in vitro): HMLH1 and hPMS2 function in postreplicative mismatch repair in the form of a heterodimer referred to as hMutLα. Tumors or cell lines lacking this factor display mutator phenotypes and microsatellite instability, and mutations in the hMLH1 andhPMS2 genes predispose to hereditary non-polyposis colon cancer. Recombinant hMutLα and hMutLβ, expressed in the baculovirus system, were tested for their activity in an in vitro mismatch repair assay.
35. TP53BP1 (TP53-binding protein 1) up-regulates the activity of RIF1 by binding.
  Evidence (PMID 23333305; Mus musculus): RIF1 is recruited to DSBs via the N-terminal phospho-SQ/TQ domain of 53BP1, and DSBs generated by ionizing radiation or during CSR are hyperresected in the absence of RIF1. Thus, RIF1 and 53BP1 cooperate to block DSB resection to promote NHEJ in G1, which is antagonized by BRCA1 in S phase to ensure a switch of DSB repair mode to homologous recombination.
36. RIF1 (Telomere-associated protein RIF1) down-regulates G1/S_transition (phenotype) (indirect).
  Evidence (PMID 15342490; Homo sapiens): This result would suggest that Rif1 acts in an intra-S-phase checkpoint pathway that is separate from the Nbs1 pathway. Although a role for human Rif1 at telomeres is not excluded, our data show that the primary function of Rif1 is in the DNA-damage response. Rif1 localizes to DSBs in an ATM- and 53BP1-dependent manner and functions in the intra-S-phase checkpoint that serves to slow down DNA synthesis when DNA damage has occurred.
37. RAD50 (DNA repair protein RAD50) up-regulates BRCA1 by binding.
  Evidence (PMID 10426999; Homo sapiens, breast cancer cell): Brca1 interacts in vitro and in vivo with hrad50. Brca1 is important for the cellular responses to dna damage that are mediated by the hrad50-hmre11-p95 complex.
38. RAD50 up-regulates MRE11 by binding.
  Evidence (PMID 17713585; Homo sapiens): To organize the mrn complex, the mre11 exonuclease directly binds nbs1, dna, and rad50.
39. MRE11/RAD50/NBS1 (complex: NBN, MRE11, RAD50) up-regulates DNA_repair (phenotype) (indirect).
  Evidence (PMID 17713585): The mre11_rad50_nbs1 (mrn) complex is among the earliest respondents to dna double-strand breaks (dsbs). Current emerging structural and biological evidence suggests that MRN has 3 coupled critical roles in DSB sensing, stabilization, signaling, and effector scaffolding: (1) expeditious establishment of protein--nucleic acid tethering scaffolds for the recognition and stabilization of DSBs; (2) initiation of DSB sensing, cell-cycle checkpoint signaling cascades, and establishment of epigenetic marks via the ATM kinase; and (3) functional regulation of chromatin remodeling in the vicinity of a DSB.

Genes: ATM, ATR, BRCA1, BRCA2, CHEK1, CHEK2, ERCC1, ERCC4, MLH1, MRE11, NBN, PALB2, PMS2, POLH, RAD50, RAD51, RIF1, SLX4, TP53BP1